# PTPLB (Very-long-chain (3R)-3-hydroxyacyl-CoA dehydratase 2, Q6Y1H2), Homo sapiens

Lipid metabolism enzyme curated in SwissLipids (SLP:000000438). Curated reactions: 6.

- (3R)-hydroxyhexadecanoyl-CoA => (2E)-hexadecenoyl-CoA + H2O [RHEA:39160]
- (3R)-hydroxyoctadecanoyl-CoA => H2O + (2E)-octadecenoyl-CoA [RHEA:39156]
- (3R)-hydroxyeicosanoyl-CoA => (2E)-eicosenoyl-CoA + H2O [RHEA:39176]
- (3R)-hydroxydocosanoyl-CoA => H2O + (2E)-docosenoyl-CoA [RHEA:39188]
- (3R)-hydroxytetracosanoyl-CoA => H2O + (2E)-tetracosenoyl-CoA [RHEA:39200]
- (3R)-hydroxyhexacosanoyl-CoA => H2O + (2E)-hexacosenoyl-CoA [RHEA:39212]